4-hydroxycasbene + reduced [NADPH--hemoprotein reductase] + O2 = 4,8-dihydroxycasbene + oxidized [NADPH--hemoprotein reductase] + H2O + H(+)
Rhea reaction RHEA:65596

Left side:
- 4-hydroxycasbene: CHEBI:156578; formula C20H32O, charge 0; SMILES C/C1=C\CC(O)/C(C)=C/[C@@H]2[C@H](CC/C(C)=C/CC1)C2(C)C
- reduced [NADPH--hemoprotein reductase]: GENERIC:11964; reactive part FMNH2 (CHEBI:57618)
- O2 [dioxygen]: CHEBI:15379; formula O2, charge 0; SMILES O=O
Right side:
- 4,8-dihydroxycasbene: CHEBI:157601; formula C20H32O2, charge 0; SMILES C/C1=C\CC(O)/C(C)=C/CC(O)/C(C)=C/[C@@H]2[C@H](CC1)C2(C)C
- oxidized [NADPH--hemoprotein reductase]: GENERIC:11965; reactive part FMN (CHEBI:58210)
- H2O [water]: CHEBI:15377; formula H2O, charge 0; SMILES O
- H(+) [hydron]: CHEBI:15378; formula H, charge 1; SMILES [H+]
Reaction SMILES (left to right): [H][C@@]12/C=C(\C)C(O)C/C=C(\C)CC/C=C(\C)CC[C@]1([H])C2(C)C.CC1=C(C)C=C2C(=C1)NC1=C(NC(=O)NC1=O)N2C[C@H](O)[C@H](O)[C@H](O)COP(=O)([O-])[O-].O=O>>[H][C@@]12/C=C(\C)C(O)C/C=C(\C)C(O)C/C=C(\C)CC[C@]1([H])C2(C)C.CC1=C(C)C=C2C(=C1)/N=C1/C(=O)[N-]C(=O)N=C1N2C[C@H](O)[C@H](O)[C@H](O)COP(=O)([O-])[O-].[H]O[H].[H+]
Status: approved, chemically balanced.

Enzymes curated in Swiss-Prot (1 proteins, 1 organisms):
- Euphorbia lathyris (Caper spurge): CYP71D445, Cytochrome P450 71D445 (A0A165U5Z9; physiological direction left-to-right; experimental; PMID:27506796)

Literature: PMID:27506796
